Type: protein
Organism: Homo sapiens

Curated causal relations that act on it:
EIF2S2 (Eukaryotic translation initiation factor 2 subunit 2) up-regulates the quantity of [this protein] by translation regulation.
  Evidence (PMID 29530922; Homo sapiens, HEK-293 cell): DAP5 is involved in PHD2 translation. Distinct responses to DAP5 depletion (under hypoxia) of primary MEFs versus malignant glioma cells suggest that DAP5-mediated control of PHD2 may have special significance in cancer. Neoplastic cells may exploit DAP5 for managing chronic oxygen deprivation, possibly contributing to their adaptation to growth/proliferation under hypoxia.

Hypoxia (stimulus) down-regulates [this protein] (indirect).
  Evidence (PMID 32755251; Homo sapiens): Under hypoxic conditions, PHD2 activity is limited, and therefore HIF-1α protein is stabilized, leading to an increase in the transcription of erythropoietin as well as hundreds of target genes that coordinate diverse processes

dimethyloxalylglycine (chemical) down-regulates the activity of [this protein] by chemical inhibition.
  Evidence (PMID 28900510; Homo sapiens, A-549 cell): We treated the A549 cells with the following EGLN/PHD inhibitors: dimethyloxalyglycine (DMOG), CoCl2, inhibitors of dioxygenases, and BAY 85-3494 (BAY), a specific inhibitor of EGLNs with highest potency against [this protein].

PRKAA1 (5'-AMP-activated protein kinase catalytic subunit alpha-1) down-regulates the activity of [this protein] by phosphorylation at Ser136 (AAAGGQGsAVAAEAE), Ser61 (HKLVCQGsEGALGHG).
  Evidence (PMID 35538889; Homo sapiens, Hep-G2 cell): Mechanistically, AMPKα1 directly phosphorylated prolyl hydroxylase domain-containing (PHD)2 at serines 61 and 136, which suppressed PHD2-dependent hydroxylation of hypoxia-inducible factor (HIF)1α and subsequent regulation of hepatic hepcidin-related iron signalling.

Regulated entity: EGLN1
Identifier: Q9GZT9
Protein name: Egl nine homolog 1